Curated chemical-gene interactions, Comparative Toxicogenomics Database
Organism: Canis lupus familiaris

Effects on cell and tissue processes:
- the compound results in decreased regulation of blood pressure, in Cardiovascular System (PMID 6617239)
- the compound results in increased renal sodium excretion, in Kidney (PMID 6617239)

Compound: Indapamide (MeSH D007190)
